Comprehensive characterization of flavonoid derivatives in young leaves of core-collected soybean (Glycine max L.) cultivars based on high-resolution mass spectrometry
Comprehensive characterization of flavonoid derivatives in young leaves of core-collected soybean (Glycine max L.) cultivars based on high-resolution mass spectrometry. Suji Lee, et al. Sci Rep. 2022;12:14678. PMC9424525, F3

Proposed biosynthetic pathway of 17 isorhamnetin (I) glycosides (mono-, peaks 64 and 66; di-, peaks 31, 32, 44, 47, 51, 55, 60 and 62; tri-, peaks 12, 15, 22, 23, 33, 34 and 42) identified from young leaves of soybean cultivars (SLs 1, 4, 16 and 19). Compound names are presented according to peak numbers in Table . gal, galactose; glu, glucose; rham, rhamnose; gen, gentiobiose; rob, robinobiose; rut, rutinose; neo, neohesperidose; sop, sophorose.
